Left side:
- dodecanoate: CHEBI:18262; formula C12H23O2, charge -1; SMILES CCCCCCCCCCCC(=O)[O-]
- ATP [ATP(4−)]: CHEBI:30616; formula C10H12N5O13P3, charge -4; SMILES Nc1ncnc2c1ncn2[C@@H]1O[C@H](COP(=O)([O-])OP(=O)([O-])OP(=O)([O-])[O-])[C@@H](O)[C@H]1O
- H(+) [hydron]: CHEBI:15378; formula H, charge 1; SMILES [H+]
Right side:
- dodecanoyl-AMP [dodecanoyl-AMP(1−)]: CHEBI:83623; formula C22H35N5O8P, charge -1; SMILES CCCCCCCCCCCC(=O)OP(=O)([O-])OC[C@H]1O[C@@H](n2cnc3c(N)ncnc32)[C@H](O)[C@@H]1O
- diphosphate [diphosphate(3−)]: CHEBI:33019; formula HO7P2, charge -3; SMILES O=P([O-])([O-])OP(=O)([O-])O
Reaction SMILES (left to right): CCCCCCCCCCCC(=O)[O-].NC1=NC=NC2=C1N=CN2[C@@H]1O[C@H](COP(=O)([O-])OP(=O)([O-])OP(=O)([O-])[O-])[C@@H](O)[C@H]1O.[H+]>>CCCCCCCCCCCC(=O)OP(=O)([O-])OC[C@H]1O[C@@H](N2C=NC3=C2N=CN=C3N)[C@H](O)[C@@H]1O.O=P([O-])([O-])OP(=O)([O-])O
Status: approved, chemically balanced.

Enzymes curated in Swiss-Prot (12 proteins, 3 organisms):
- Mycobacterium marinum (strain ATCC BAA-535 / M): fadD32, Long-chain-fatty-acid--AMP ligase FadD32 (B2HMK0; physiological direction left-to-right; experimental; PMID:26900152)
- Mycobacterium tuberculosis (strain ATCC 25618 / H37Rv): fadD32, Long-chain-fatty-acid--AMP ligase FadD32 (O53580; physiological direction left-to-right; experimental; PMID:19477415, PMID:23364516, PMID:26900152, PMID:27590338); fadD29, 4-hydroxyphenylalkanoate adenylyltransferase (P95141; physiological direction left-to-right; experimental; PMID:19182784, PMID:20553505); mbtM, Medium/long-chain-fatty-acid--[acyl-carrier-protein] ligase MbtM (P9WQ41; physiological direction left-to-right; experimental; PMID:16461464); fadD26, Long-chain-fatty-acid--AMP ligase FadD26 (P9WQ43; physiological direction left-to-right; experimental; PMID:19182784); fadD23, Long-chain-fatty-acid--AMP ligase FadD23 (P9WQ47; physiological direction left-to-right; experimental; PMID:19182784); fadD10, Medium/long-chain-fatty-acid--[acyl-carrier-protein] ligase FadD10 (P9WQ55; physiological direction left-to-right; curator inference; PMID:22451903, PMID:23625916); fadD30, Probable long-chain-fatty-acid--AMP ligase FadD30 (P9WQ57; physiological direction left-to-right; experimental; PMID:15042094); fadD28, Long-chain-fatty-acid--AMP ligase FadD28 (P9WQ59; physiological direction left-to-right; experimental; PMID:15042094, PMID:19182784); car, Carboxylic acid reductase (Q50631; physiological direction left-to-right; experimental; PMID:19182784)
- Mycolicibacterium smegmatis (strain ATCC 700084 / mc(2)155) (Mycobacterium smegmatis): mbtM, Medium/long-chain-fatty-acid--[acyl-carrier-protein] ligase MbtM (A0QUA1; physiological direction left-to-right; experimental; PMID:23935107); fadD32, Long-chain-fatty-acid--AMP ligase FadD32 (A0R618; physiological direction left-to-right; experimental; PMID:23364516, PMID:26900152)

Literature: PMID:15042094, PMID:23625916, PMID:19477415, PMID:20553505, PMID:22451903, PMID:16461464

These participants make up RHEA:43712: dodecanoate + ATP + H(+) = dodecanoyl-AMP + diphosphate
Comment: RHEA:43712 part of RHEA:63620
Specific form of: a medium-chain fatty acid + ATP + H(+) = a medium-chain fatty acyl-AMP + diphosphate (RHEA:56920)
